Nostopeptolide A2 (cpd11339) in ModelSEED biochemistry

formula C52H78N10O14, charge 0, mass 1066.0; SMILES CCCC(=O)N[C@H](C(=O)N[C@H]1COC(=O)[C@@H]2CCCN2C(=O)[C@H](Cc2ccc(O)cc2)NC(=O)[C@H](CC(N)=O)NC(=O)CNC(=O)[C@H](CC(C)C)NC(=O)CC(=O)[C@H](CC(C)C)NC(=O)[C@@H]2C[C@H](C)CN2C1=O)C(C)C; InChIKey UEVIIAJOLZZKQH-PFARYBADSA-N

KEGG C15698; MetaCyc CPD-10370

Formed in:
- H2O [inside] + ATP [inside] + Nostopeptolide A2 [outside] => ADP [inside] + Phosphate [inside] + H+ [inside] + Nostopeptolide A2 [inside] (rxn18593, EC 3.6.3.23)